# Tokisan
KEGG drug D09082

Properties
- Component: Japanese angelica root, Peony root, (Cnidium rhizome | Chinese cnidium rhizome), Scutellaria root, (Atractylodes lancea rhizome | Atractylodes rhizome)

Efficacy
- Analeptic, Antiedemic, Antivertigo

Classification
- Risk category of Japanese OTC drugs > Second-class OTC drugs > TCM formulas > Tokisan
- Traditional Chinese Medicine in Japan > Formulas > Formulas for blood > Formulas for replenishing blood

Cross-references
- PubChem: 96025763
